Kinetic measurements of one enzymatic reaction
Escherichia coli: enoyl-[acyl-carrier-protein] reductase (NADH) (EC 1.3.1.9), fabI (P0AEK4). Source: Inhibition of the Staphylococcus aureus NADPH-dependent enoyl-acyl carrier protein reductase by triclosan and hexachlorophene (PMID 10671494).
  - forward direction; pH 7.5, 25 °C; concentration(NADH) 0 to 0.0001 M, concentration(trans-2-Octenoyl-N-acetylcysteamine) 0.0001 M, Km(NADH) 2.5e-05 ± 4e-06 M, concentration(unknown compound) 0.02 mg/ml
  - forward direction; inhibited by Hexachlorophene; concentration(NADH) 0.0002 M, concentration(trans-2-Octenoyl-N-acetylcysteamine) 0.0001 M, concentration(Hexachlorophene) 0 to 1e-05 M, concentration(Enzyme) 0.02 mg/ml, IC50(Hexachlorophene) 4e-06 M

Reaction: NADH + H+ + trans-2-Octenoyl-N-acetylcysteamine <-> NAD+ + Octanoyl-N-acetylcysteamine (SABIO-RK)
MetaNetX Reaction: MNXR131995